Relations of Homo sapiens FCRL6 in Comparative Toxicogenomics Database, through Pathway Commons

FCRL6 is affected by Delta(9)-tetrahydrocannabinol [PMID 32103029]; S-(1,2-dichlorovinyl)-L-cysteine [PMID 35811015]; aflatoxin B1 [PMID 27153756, 30157460]; atrazine [PMID 22378314]; benzo[a]pyrene [PMID 27901495]; cadmium atom [PMID 35301059]; diuron [PMID 35967413].